Complement-driven accelerated renal senescence after IRI-AKI leading to CKD progression
Inflammaging and Complement System: A Link Between Acute Kidney Injury and Chronic Graft Damage. Rossana Franzin, et al. Front Immunol. 2020;11:734. PMC7221190, F2

Complement-driven accelerated renal senescence after IRI-AKI leading to CKD progression. During renal ischemia/reperfusion injury (IRI), activation of complement may lead to reactive oxygen species (ROS) generation and neutrophils infiltration, thereby establishing a prosenescence microenvironment that promotes accelerated renal aging. Several molecular mechanisms can be responsible for the establishment of tubular senescence after complement activation. First, renal tubular epithelial cells expressed fucosylated glucose patterns upon IRI, which can be recognized by the lectin pathway pattern recognition receptor (PRR) (as Collectin-11), therefore inducing complement activation and tubular interstitial fibrosis with persistent chronic inflammation (upper part). Second, the release of C5a anaphylatoxin, through methylation changes, can induce cellular senescence characterized by growth arrest, inhibition of apoptosis, and acquirement of a senescence-associated secretory phenotype (SASP). The molecular mediators of the growth arrest are mainly G1-S cell cycle inhibitors as p16INK4a, p21 WAF/CIP1, p53, and p27. The p21 and p27 proteins can mediate the cell cycle arrest also during the transition from phase S to phase G2 of cellular cycle. The SASP is maintained and amplified by the increased expression of proinflammatory [such as interleukin (IL)-6, monocyte chemoattractant protein-1 (MCP-1), IL-8, PAI-1, tumor necrosis factor alpha (TNFα)] and profibrotic cytokines [as connective tissue growth factor (CTGF)] (in the middle). Finally, another molecular mechanism of complement-induced renal inflammaging is mediated by Wnt/β-catenin signaling. The C1 complex (that is composed by the association of C1q with C1s and C1r serine proteases), after binding the serpentine Frizzled receptor (indicated in red), can cleave the N-terminal domain of LRP5/6 and stabilize the β-catenin protein (in the left). The function to bind Frizzled receptors and to cleave the LPR5/6 extracellular domain is normally exerted by the Wnt protein (indicated in green). The β-catenin stabilization allows the nuclear translocation, the interaction with transcription factors, and the augmented gene expression of proaging Wnt target genes. The final and common event of all these complement-mediated pathways is represented by the generation of stress-induced senescence cells, indicated in the figure as enlarged cells, indicated as blue cells to highlight the positivity to SA-βGal enzymatic assay. The persistence of these cells and the higher increase in SASP chemokines result in chronic fibrosis by the induction of endothelial-to-mesenchymal transition (EndMT) and pericyte-to-myofibroblast transition (PMT) that can amplify microvascular rarefaction together with generation of new myofibroblast and proliferation of resident fibroblast. Lastly, several mechanisms are involved in the maintenance of renal inflammaging such as the downregulation of Klotho, the increased Wnt signaling, mitochondrial dysfunction, the epigenetic changes, and the increased and stable expression of cell cycle inhibitors.

Text mining of the figure suggests these Homo sapiens genes: CP, C3, ICE1, LRP8, LRP5, CTNNB1, CS, TGFA
